Pathway: tricarboxylic acid cycle
Organism: Pseudarthrobacter chlorophenolicus (strain ATCC 700700 / DSM 12829 / CIP 107037 / JCM 12360 / KCTC 9906 / NCIMB 13794 / A6) (Arthrobacter chlorophenolicus)

Class: Carbohydrate metabolism

Sub-pathway: oxaloacetate from (S)-malate (quinone route)
Step 1 of 1: Probable malate:quinone oxidoreductase, gene mqo (Achl_2286), UniProt B8HAT7, EC 1.1.5.4
  (S)-malate + a quinone = a quinol + oxaloacetate [RHEA:46012]
  Cofactors: FAD
  Evidence for the pathway: by sequence model

Sub-pathway: succinate from succinyl-CoA (ligase route)
Step 1 of 1: Succinate--CoA ligase [ADP-forming] subunit beta, gene sucC (Achl_0932), UniProt B8HDC2, EC 6.2.1.5
  succinyl-CoA + ADP + phosphate => succinate + ATP + CoA [RHEA:17661]
  succinyl-CoA + GDP + phosphate => GTP + succinate + CoA [RHEA:22120]
  Cofactors: Mg(2+)
  Function: Succinyl-CoA synthetase functions in the citric acid cycle (TCA), coupling the hydrolysis of succinyl-CoA to the synthesis of either ATP or GTP and thus represents the only step of substrate-level phosphorylation in the TCA. The beta subunit provides nucleotide specificity of the enzyme and binds the substrate succinate, while the binding sites for coenzyme A and phosphate are found in the alpha subunit.
  Evidence for the pathway: by sequence model
